ARMC1 (Homo sapiens): relations recorded in Comparative Toxicogenomics Database

ARMC1 is affected by (-)-epigallocatechin 3-gallate [PMID 22079256]; 2-methylcholine [PMID 21179406]; Resveratrol [PMID 23557933]; all-trans-retinoic acid [PMID 33167477]; aristolochic acid A [PMID 33212167]; bisphenol A [PMID 31675489, 33376534]; cadmium atom [PMID 24284285]; caffeine [PMID 35688186]; copper(II) sulfate [PMID 19549813]; coumarin [PMID 35688186]; dicrotophos [PMID 28302478]; diethylstilbestrol [PMID 36621641]; ivermectin [PMID 32959892]; perfluorooctanoic acid [PMID 26879310]; potassium chromate [PMID 22079256]; sunitinib [PMID 31533062]; valproic acid [PMID 29154799].